Mitochondrial peroxiredoxin PRX1 (PRX1, YBL064C, UniProt P34227); also called 1-Cys PRX, Mitochondrial thiol peroxidase, mTPx, Thioredoxin reductase

Organism: Saccharomyces cerevisiae S288C
EC: 1.11.1.25, 1.11.1.27
Location: Mitochondrion
General function: Posttranslational modification, protein turnover, chaperones
Specific function: Has a thioredoxin peroxidase activity with a role in reduction of hydroperoxides

Gene Ontology:
Function: peroxiredoxin activity; antioxidant activity; catalytic activity; oxidoreductase activity; oxidoreductase activity, acting on paired donors, with incorporation or reduction of molecular oxygen
Process: cellular process; cellular homeostasis; cell redox homeostasis

References:
PMID 8154187, PMID 7813418, PMID 10681558, PMID 10821871, PMID 14562106, PMID 14576278, PMID 17761666